# lysozyme
KEGG ortholog K07273
Symbol: acm

## Functional classification
- KEGG Orthology (KO) > Not Included in Pathway or Brite > Unclassified: signaling and cellular processes > Structural proteins

## Genes in model organisms
- Escherichia coli K-12 MG1655: yegX

## Cross-references
- COG: COG3757
- CAZy: GH25
